Target: GGCX
Organism: Homo sapiens
Identifier: P38435
Protein name: Vitamin K-dependent gamma-carboxylase

Regulation collected from pathway and interaction resources:
1. CALU (Calumenin) inhibits GGCX [SIGNOR; PMID 15075329]
2. AR (Androgen receptor) regulates transcription of GGCX [HTRIdb; PMID 20610535]

Intercellular roles and location: intracellular, receptor, transmembrane
SIGNOR pathways: Vitamin-K cycle